boldenone
Rattus norvegicus, Comparative Toxicogenomics Database, MeSH C013915

Interactions in context:
- [boldenone undecylenate results in increased abundance of boldenone] which results in increased expression of IL1B mRNA (PMID 34719837)
- Curcumin inhibits the reaction [[boldenone undecylenate results in increased abundance of boldenone] which results in increased expression of IL1B mRNA] (PMID 34719837)
- [boldenone undecylenate results in increased abundance of boldenone] which results in increased expression of MYD88 mRNA (PMID 34719837)
- Curcumin inhibits the reaction [[boldenone undecylenate results in increased abundance of boldenone] which results in increased expression of MYD88 mRNA] (PMID 34719837)
- [boldenone undecylenate results in increased abundance of boldenone] which results in increased expression of RELA protein (PMID 34719837)
- Curcumin inhibits the reaction [[boldenone undecylenate results in increased abundance of boldenone] which results in increased expression of RELA protein] (PMID 34719837)
- [boldenone undecylenate results in increased abundance of boldenone] which results in increased expression of TLR4 protein (PMID 34719837)
- Curcumin inhibits the reaction [[boldenone undecylenate results in increased abundance of boldenone] which results in increased expression of TLR4 protein] (PMID 34719837)
- [boldenone undecylenate results in increased abundance of boldenone] which results in increased expression of TNF mRNA (PMID 34719837)
- Curcumin inhibits the reaction [[boldenone undecylenate results in increased abundance of boldenone] which results in increased expression of TNF mRNA] (PMID 34719837)
- [boldenone undecylenate results in increased abundance of boldenone] which results in increased expression of TRAF6 mRNA (PMID 34719837)
- Curcumin inhibits the reaction [[boldenone undecylenate results in increased abundance of boldenone] which results in increased expression of TRAF6 mRNA] (PMID 34719837)

Effects on cell and tissue processes:
- [boldenone undecylenate results in increased abundance of boldenone] which results in increased fear-induced aggressive behavior (PMID 34719837)
- Curcumin inhibits the reaction [[boldenone undecylenate results in increased abundance of boldenone] which results in increased fear-induced aggressive behavior] (PMID 34719837)
- [boldenone undecylenate results in increased abundance of boldenone] which affects glutathione metabolic process, in Prefrontal Cortex (PMID 34719837)
- [[boldenone undecylenate results in increased abundance of boldenone] which affects glutathione metabolic process] which results in decreased abundance of Glutathione, in Prefrontal Cortex (PMID 34719837)
- Curcumin inhibits the reaction [[[boldenone undecylenate results in increased abundance of boldenone] which affects glutathione metabolic process] which results in decreased abundance of Glutathione], in Prefrontal Cortex (PMID 34719837)
- [boldenone undecylenate results in increased abundance of boldenone] which results in increased irritable aggressive behavior (PMID 34719837)
- Curcumin inhibits the reaction [[boldenone undecylenate results in increased abundance of boldenone] which results in increased irritable aggressive behavior] (PMID 34719837)
- [boldenone undecylenate results in increased abundance of boldenone] which affects lipid catabolic process, in Prefrontal Cortex (PMID 34719837)
- [[boldenone undecylenate results in increased abundance of boldenone] which affects lipid catabolic process] which results in increased abundance of Malondialdehyde, in Prefrontal Cortex (PMID 34719837)
- Curcumin inhibits the reaction [[[boldenone undecylenate results in increased abundance of boldenone] which affects lipid catabolic process] which results in increased abundance of Malondialdehyde], in Prefrontal Cortex (PMID 34719837)
- [boldenone undecylenate results in increased abundance of boldenone] which affects nitric oxide metabolic process, in Prefrontal Cortex (PMID 34719837)
- [[boldenone undecylenate results in increased abundance of boldenone] which affects nitric oxide metabolic process] which results in increased abundance of Nitric Oxide, in Prefrontal Cortex (PMID 34719837)
- Curcumin inhibits the reaction [[[boldenone undecylenate results in increased abundance of boldenone] which affects nitric oxide metabolic process] which results in increased abundance of Nitric Oxide], in Prefrontal Cortex (PMID 34719837)
- [boldenone undecylenate results in increased abundance of boldenone] which affects serotonin metabolic process, in Prefrontal Cortex (PMID 34719837)
- [[boldenone undecylenate results in increased abundance of boldenone] which affects serotonin metabolic process] which results in decreased abundance of Serotonin, in Prefrontal Cortex (PMID 34719837)
- Curcumin inhibits the reaction [[[boldenone undecylenate results in increased abundance of boldenone] which affects serotonin metabolic process] which results in decreased abundance of Serotonin], in Prefrontal Cortex (PMID 34719837)
- [Atorvastatin results in decreased steroid biosynthetic process] which results in decreased abundance of boldenone, in Testis (PMID 29574565)
- [Atorvastatin results in decreased steroid biosynthetic process] which results in decreased abundance of boldenone, in Adrenal Glands (PMID 29574565)
- [boldenone undecylenate results in increased abundance of boldenone] which results in increased territorial aggressive behavior (PMID 34719837)
- Curcumin inhibits the reaction [[boldenone undecylenate results in increased abundance of boldenone] which results in increased territorial aggressive behavior] (PMID 34719837)
